# nucleosome assembly protein 1-like 3
KEGG ortholog K11281
Symbol: NAP1L3, BNAP

## Functional classification
- KEGG Orthology (KO) > Brite Hierarchies > Protein families: genetic information processing > Chromosome and associated proteins
- Chromosome and associated proteins > Eukaryotic type > Nucleosome assembly factors > Histone chaperones > NAPs (Nucleosome assembly proteins)

## Genes in model organisms
- Homo sapiens (human): NAP1L3
- Mus musculus (house mouse): Nap1l3
- Rattus norvegicus (rat): Nap1l3

## References
- Attia M et al. Interaction between nucleosome assembly protein 1-like family members. J Mol Biol 407:647-60 (2011) PMID:21333655
